Induction, Liver “Dysfunctional” Changes by CGA 330050 leads to Inhibition, Inducible Nitric Oxide Synthase by Metabolite CGA 265307
Key event relationship 170, AOP-Wiki
Upstream event: Induction, Liver “Dysfunctional” Changes by CGA 330050
Downstream event: Inhibition, Inducible Nitric Oxide Synthase by Metabolite CGA 265307

Part of:
- Inhibition of iNOS, hepatotoxicity, and regenerative proliferation leading to liver tumors (AOP 32)